Kinetic measurements of one enzymatic reaction
Cryptococcus flavus: aldehyde reductase (EC 1.1.1.21).
  - forward direction; rate law Michaelis-Menten; recombinant; pH 7, 25 °C; kcat/Km(2-Ethylbutanal) 1300 M^-1 s^-1, kcat 4.3 s^-1, Km(2-Ethylbutanal) 0.0032 M, concentration(NADPH) 0.00022 M

Reaction: H+ + NADPH + 2-Ethylbutanal <-> NADP+ + 2-Ethylbutanol (SABIO-RK)